FLT3: innate immunity interactions
Curated in InnateDB. Organism: Homo sapiens.

FLT3 interacts with IKBKB (physical association). coimmunoprecipitation, myeloid leukocyte, acute myeloid leukemia cell line, PMID 18670883
FLT3 physically interacts with INPP5D (physical interaction). coimmunoprecipitation, monocyte, peripheral blood, PMID 9918857
FLT3 physically interacts with PIK3R1 (physical interaction). coimmunoprecipitation, monocyte, peripheral blood, PMID 9918857
IKBKG interacts with FLT3 (physical association). protein array, PMID 20098747